Organism: Arabidopsis thaliana
Source: AraCyc PMN 17

Reactions in order:
1. glycine + a [glycine-cleavage complex H protein] N6-lipoyl-L-lysine + H+ <=> a [glycine-cleavage complex H protein] N6-aminomethyldihydrolipoyl-L-lysine + CO2 (EC 1.4.4.2)
   enzyme: glycine dehydrogenase (aminomethyl-transferring), encoded by AT4G33010, AT2G26080
   enzyme: glycine dehydrogenase (decarboxylating), encoded by AT2G35370
   follows step 3
2. a [glycine-cleavage complex H protein] N6-aminomethyldihydrolipoyl-L-lysine + a tetrahydrofolate <=> a [glycine-cleavage complex H protein] N6-dihydrolipoyl-L-lysine + a 5,10-methylenetetrahydrofolate + ammonium (EC 2.1.2.10)
   enzyme: aminomethyltransferase, encoded by AT1G11860, AT1G60990
3. a [glycine-cleavage complex H protein] N6-dihydrolipoyl-L-lysine + NAD+ <=> a [glycine-cleavage complex H protein] N6-lipoyl-L-lysine + NADH + H+ (EC 1.8.1.4)
   enzyme: dihydrolipoyl dehydrogenase, encoded by AT1G48030; evidence: PMID 23961884, 1541297, 11598235

Genes (10): GLDP1, GDCH, GLDP2, AT1G11860, AT1G60990, mtLPD1, AT4G16155, LPD1, mtLPD2, AT2G35120

Pathway name: glycine cleavage

Identifier: GLYCLEAV-PWY
Pathway class: Glycine Degradation
References: PMID 9655933, 12411477, 11752427, 12795594, 15791207, 6402507, 3080433, 11286922, 11495998, 15272174, 8655478, 12702322, 16450403, 16051266, 9934985, 10806386

Summary:
Supporting evidence for this pathway in Arabidopsis thaliana col: This pathway is on the list of Common Viridiplantae Pathways (CVP) generated for the COMET project, which includes pathways that are thought to be present in all or most Viridiplantae species including algae. All UPP pathways are automatically imported into databases regardless of Pathologic predictions. Summary from MetaCyc: General Background 2-oxo acid dehydrogenase complexes convert 2-oxo acids to the corresponding acyl-CoA derivatives and produce NADH and CO2 in an irreversible reaction. Five members of this family are known at present, including the pyruvate dehydrogenase complex (PDHC), the 2-oxoglutarate dehydrogenase complex (OGDHC), the branched-chain α-keto acid dehydrogenase complex (BCDHC), the glycine cleavage complex (GDHC - this pathway), and the acetoin dehydrogenase complex (ADHC). They all function at strategic points in (usually aerobic) catabolic pathways and are subject to stringent control [PMID 9655933]. With the exception of GDHC, the 2-oxo acid dehydrogenase complexes share a common structure. They consist of three main components, namely a 2-oxo acid dehydrogenase (E1), a dihydrolipoamide acyltransferase (E2), and dihydrolipoamide dehydrogenase (E3). In Gram-positive bacteria and mitochondria, the E1 component is a heterodimer composed of two subunits, while in Gram-negative bacteria it is made of a single type of subunit. In all cases described so far, many copies of each subunit assemble to form the full complex. For example, the Escherichia coli pyruvate dehydrogenase comprises 24, 24, and 12 units of the E1, E2, and E3 components, respectively. The core of the complex is made of either 24 (Gram-negative bacteria) or 60 (mitochondria) E2 units, which contain the lipoyl active site in the form of lipoyllysine, as well as binding sites for the other two subunits. E1, which contains a thiamine pyrophosphate cofactor, catalyzes the binding of the 2-oxo acid to the lipoyl group of E2, which then transfers an acyl group (the nature of the acyl group depends on the particular enzyme) to coenzyme A, forming an acyl-CoA. During this transfer, the lipoyl group is reduced to dihydrolipoyl. E3 then transfers the protons to NAD, forming NADH and restoring the dihydrolipoyllysine group back to lipoyllysine. Cryoelectron microscopy of PDHC from Geobacillus stearothermophilus [PMID 12411477] and ox kidney [PMID 11752427] has revealed that the E2 inner core is surrounded by an outer shell of E1 and E3 components, with the lipoyl domains confined to the annular space between them where they must make successive journeys between the three types of active sites (E1-E3), which are physically far apart [PMID 12795594]. About This Pathway In eukaryotes the mitochondrial glycine cleavage complex (glycine decarboxylase complex) is a loosely-associated multienzyme complex that catalyzes the oxidative cleavage of glycine to carbon dioxide, ammonia, and a methylene group, in a multistep reaction (in [PMID 15791207]). The complete reaction of the complex can be described by the following reaction: glycine + a tetrahydrofolate + NAD+ <=> a 5,10-methylenetetrahydrofolate + ammonium + CO2 + NADH The methylene group, carried by 5,10-methylenetetrahydropteroyl mono-L-glutamate, enters cellular one-carbon metabolism. The complex participates in several processes, as described in the pathways folate transformations I, folate transformations III (E. coli) and photorespiration I. In mammals, it is the primary pathway for glycine catabolism [PMID 6402507]. The glycine cleavage complex is composed of four different proteins: the P-protein (EC 1.4.4.2); the T-protein (EC 2.1.2.10); the L-protein (EC 1.8.1.4); and the H-protein (lipoyl-carrier protein, a non-enzyme that contains a lipoyl group that interacts successively with the three other components of the complex during the enzymatic reactions. The L-protein (also known as the E3 component) also participates in the pyruvate decarboxylation to acetyl CoA I, the 2-oxoglutarate decarboxylation to succinyl-CoA, and the 2-oxoisovalerate decarboxylation to isobutanoyl-CoA multienzyme systems. In plants, this complex is known as the glycine decarboxylase complex and functions in photorespiration. Its components from the mitochondria of Pisum sativum (pea) leaf have been extensively studied [PMID 3080433] and reviewed in [PMID 11286922]. In vertebrates, the components of the glycine cleavage complex from Gallus gallus (chicken) have been well studied [PMID 1993704, 1526969, 1993703]. The glycine cleavage complex is also present in bacteria [PMID 11495998]. The 5,10-methylenetetrahydrofolate that is formed by the complex can be channeled to the reductive acetyl coenzyme A pathway, producing acetyl-CoA and leading to substrate-level phosphorylation. In addition, components of the glycine cleavage complex have been characterized in archaea including the T-protein from Pyrococcus horikoshii [PMID 15272174] and the L-protein from halophilic archaebacteria [PMID 6426463, 8655478] (although the role of the L-protein in glycine metabolism in halophiles is unclear [PMID 8655478]). In yeast, studies have been done on the regulation of genes encoding components of the glycine cleavage complex [PMID 12702322]. In humans, non-ketotic hyperglycinemia results from deficiency-causing mutations in the genes encoding P-protein, or T-protein. This autosomal recessively inherited disorder results in accumulation of large amounts of glycine in body fluids such as plasma and cerebrospinal fluid, causing severe neurological symptoms [PMID 16450403] and in [PMID 16051266]. Mutations in gene DLD that encodes L-protein can result in lipoamide dehydrogenase deficiency, a disease with multiple physiological symptoms and significant morbidity [PMID 9934985]. Crystal structures of the components of the glycine cleavage complex have been determined from plant, animal, and bacterial sources. References include: P-protein [PMID 15791207], T-protein [PMID 15272174, 16051266], L-protein [PMID 10806386], and H-protein [PMID 10806386]. The reactions of the glycine cleavage complex are reversible, and also provide a route for glycine biosynthesis (see MetaCyc pathway glycine biosynthesis II).
